Organism: Mus musculus

Ligands in cell-cell communication lists:
1. Adm (Pro-adrenomedullin): listed by OmniPath ligrecextra; stimulation; PMID 16111673, 34789875, 15823563
2. Cort (Cortistatin): listed by OmniPath ligrecextra; stimulation; PMID 34789875, 34789874, 12915402, 16111673
3. Penk (Proenkephalin-A): listed by OmniPath ligrecextra; stimulation; PMID 15163697, 11850634, 23396314, 37591889

Receptor: E9QNZ7